Automatic matches of the figure's words to Mus musculus gene names (unchecked): Slc1a3, gs, Gs, Caf

Caption: HNSCC cells undergo numerous metabolic changes including increased glutaminolysis. Glutaminolysis produces large pools of intracellular glutamate. Upregulation of the cystine/glutamate antiporter ((Xc–) system) and excitatory amino acid transporter (SLC1A3) promotes aberrant glutamate (Glu) release from cancer cells. Increased stiffness of extracellular matrix during tumour progression induces cancer-associated fibroblasts (CAFs) to import glutamate (through SLC1A3) and release aspartate (Asp) and glutamine (Gln) supporting cancer cell purine/pyrimidine synthesis. Glutamine synthetase (GS) is often overexpressed in these CAFs. CAFs can also promote chemoresistance through the production of glutathione (GSH). Establishing of this metabolic symbiosis is coordinated by a YAP/TAZ-dependent mechanotransduction pathway. Green bubbles indicate activation and pink inhibition of the process.
Paper: Cell death in head and neck cancer pathogenesis and treatment. Martina Raudenská, et al. Cell Death Dis. 2021 Feb;12(2):192. PMC7893032, F4
Pathway figure: Cell death in head and neck cancer pathogenesis and treatment
